SOV1 (SGD:S000004670)
Organism: Saccharomyces cerevisiae S288C
Type: Gene Ontology causal activity model

Other statements:
- SOV1 (located in mitochondrion) [high throughput direct assay: PMID 14576278]